EC 2.8.1.7: cysteine desulfurase

Reaction catalysed:
- (sulfur carrier)-H + L-cysteine = (sulfur carrier)-SH + L-alanine
Other names: cysteine desulfurylase
Comments:
- The sulfur from free L-cysteine is first transferred to a cysteine residue in the active site, and then passed on to various other acceptors.
- The enzyme is involved in the biosynthesis of iron-sulfur clusters, thio-nucleosides in tRNA, thiamine, biotin, lipoate and pyranopterin (molybdopterin).
- In Azotobacter vinelandii, this sulfur provides the inorganic sulfide required for nitrogenous metallocluster formation.
Class: Transferases (EC 2.-.-.-) > Transferring sulfur-containing groups (EC 2.8.-.-) > Sulfurtransferases (EC 2.8.1.-)
Rhea reactions: (sulfur carrier)-H + L-cysteine = (sulfur carrier)-SH + L-alanine (RHEA:43892)
Cofactors recorded on its proteins: pyridoxal 5'-phosphate (304)
Pathways recorded on its proteins:
- Cofactor biosynthesis; iron-sulfur cluster biosynthesis (226)
- Cofactor biosynthesis; molybdopterin biosynthesis (1)

Swiss-Prot proteins (304 in 244 organisms):
- Acinetobacter baumannii (strain AB0057): iscS (B7I5Q3)
- Acinetobacter baumannii (strain AB307-0294): iscS (B7H3H0)
- Acinetobacter baumannii (strain ACICU): iscS (B2HZI5)
- Acinetobacter baumannii (strain AYE): iscS (B0VD51)
- Acinetobacter baumannii (strain SDF): iscS (B0VNW2)
- Actinobacillus succinogenes (strain ATCC 55618 / DSM 22257 / CCUG 43843 / 130Z): iscS (A6VMN7)
- Aeromonas hydrophila subsp. hydrophila (strain ATCC 7966 / DSM 30187 / BCRC 13018 / CCUG 14551 / JCM 1027 / KCTC 2358 / NCIMB 9240 / NCTC 8049): iscS (A0KJ32)
- Aeromonas salmonicida (strain A449): iscS (A4SP14)
- Aeropyrum pernix (strain ATCC 700893 / DSM 11879 / JCM 9820 / NBRC 100138 / K1): csd (Q9YAB6)
- Anaeromyxobacter dehalogenans (strain 2CP-C): iscS (Q2INI7)
- Anaeromyxobacter dehalogenans (strain ATCC BAA-258 / DSM 21875 / 2CP-1): iscS (B8JC53)
- Anaeromyxobacter sp. (strain Fw109-5): iscS (A7H804)
- Anaeromyxobacter sp. (strain K): iscS (B4UCP2)
- Arabidopsis thaliana (Mouse-ear cress): NFS2 (Q93WX6), NIFS1 (O49543)
- Archaeoglobus fulgidus (strain ATCC 49558 / DSM 4304 / JCM 9628 / NBRC 100126 / VC-16): iscS1 (O30052), iscS2 (O29689)
- Azospirillum brasilense: nifS (P70727)
- Azotobacter chroococcum mcd 1: nifS (P23120)
- Azotobacter vinelandii: iscS (O31269), nifS (P05341)
- Azotobacter vinelandii (strain DJ / ATCC BAA-1303): iscS (C1DE68)
- Bacillus subtilis (strain 168): iscS1 (O34599), iscS2 (O34874), nifS (P38033), sufS (O32164)
- Borreliella burgdorferi (strain ATCC 35210 / DSM 4680 / CIP 102532 / B31) (Borrelia burgdorferi): csd (O51111)
- Bradyrhizobium diazoefficiens (strain JCM 10833 / BCRC 13528 / IAM 13628 / NBRC 14792 / USDA 110): nifS (P37030)
- Buchnera aphidicola subsp. Acyrthosiphon pisum (strain 5A): iscS (B8D8F9)
- Buchnera aphidicola subsp. Acyrthosiphon pisum (strain APS) (Acyrthosiphon pisum symbiotic bacterium): iscS (P57657)
- Buchnera aphidicola subsp. Acyrthosiphon pisum (strain Tuc7): iscS (B8D8B6)
- Buchnera aphidicola subsp. Baizongia pistaciae (strain Bp): iscS (Q89A19)
- Buchnera aphidicola subsp. Schizaphis graminum (strain Sg): iscS (O51886)
- Candida albicans (strain SC5314 / ATCC MYA-2876) (Yeast): NFS1 (P87185)
- Candida maltosa (Yeast): SPL1 (P87187)
- Cereibacter sphaeroides (Rhodobacter sphaeroides): nifS (Q01179)
- Chlamydia muridarum (strain MoPn / Nigg): csd (Q9PLP0)
- Chlamydia pneumoniae (Chlamydophila pneumoniae): csd (Q9Z7L5)
- Chlamydia trachomatis serovar D (strain ATCC VR-885 / DSM 19411 / UW-3/Cx): csd (O84693)
- Citrobacter koseri (strain ATCC BAA-895 / CDC 4225-83 / SGSC4696): sufS (A8AH80)
- Clostridium botulinum (strain ATCC 19397 / Type A): iscS (A7FWJ9)
- Clostridium botulinum (strain Hall / ATCC 3502 / NCTC 13319 / Type A): iscS (A5I4Z9)
- Clostridium botulinum (strain Kyoto / Type A2): iscS (C1FTC4)
- Colwellia psychrerythraea (strain 34H / ATCC BAA-681) (Vibrio psychroerythus): iscS (Q486Z0)
- Cronobacter sakazakii (strain ATCC BAA-894) (Enterobacter sakazakii): iscS (A7MGX8), sufS (A7MF59)
- Dechloromonas aromatica (strain RCB): iscS (Q47EN5)
- Dickeya dadantii (strain 3937) (Erwinia chrysanthemi (strain 3937)): sufS (Q9EXP2)
- Dictyoglomus turgidum (strain DSM 6724 / Z-1310): iscS (B8DZS1)
- Dictyostelium discoideum (Social amoeba): nfs1 (Q54X04)
- Drosophila melanogaster (Fruit fly): Nfs1 (Q9VKD3)
- Ectopseudomonas mendocina (strain ymp) (Pseudomonas mendocina): iscS (A4XY43)
- Edwardsiella ictaluri (strain 93-146): iscS (C5BEU5)
- Ehrlichia chaffeensis (strain ATCC CRL-10679 / Arkansas): iscS (Q2GGJ4)
- Encephalitozoon cuniculi (strain GB-M1) (Microsporidian parasite): NFS1 (Q8SQS2)
- Enterobacter agglomerans (Erwinia herbicola) (Pantoea agglomerans): nifS (Q52069)
- Enterobacter sp. (strain 638): iscS (A4WDB1), sufS (A4W9R3)
- Eremothecium gossypii (strain ATCC 10895 / CBS 109.51 / FGSC 9923 / NRRL Y-1056) (Yeast) (Ashbya gossypii): NFS1 (O60028)
- Erwinia tasmaniensis (strain DSM 17950 / CFBP 7177 / CIP 109463 / NCPPB 4357 / Et1/99): iscS (B2VI32)
- Escherichia coli (strain 55989 / EAEC): iscS (B7LDC2), sufS (B7L5N2)
- Escherichia coli (strain ATCC 8739 / DSM 1576 / NBRC 3972 / NCIMB 8545 / WDCM 00012 / Crooks): iscS (B1IWD1), sufS (B1IQ76)
- Escherichia coli (strain K12 / DH10B): iscS (B1XB05), sufS (B1XFY8)
- Escherichia coli (strain K12 / MC4100 / BW2952): iscS (C4ZXA5), sufS (C4ZYE2)
- Escherichia coli (strain K12): csdA (Q46925), iscS (P0A6B7), sufS (P77444)
- Escherichia coli (strain SE11): iscS (B6I5A2), sufS (B6IBB9)
- Escherichia coli (strain SMS-3-5 / SECEC): iscS (B1LNI6), sufS (B1LE56)
- Escherichia coli (strain UTI89 / UPEC): sufS (Q1RBB6)
- Escherichia coli O127:H6 (strain E2348/69 / EPEC): iscS (B7UGX6), sufS (B7US19)
- Escherichia coli O139:H28 (strain E24377A / ETEC): iscS (A7ZPX4), sufS (A7ZME5)
- Escherichia coli O157:H7: iscS (P0A6B9), sufS (Q7ADI4)
- Escherichia coli O157:H7 (strain EC4115 / EHEC): iscS (B5Z104), sufS (B5Z4B3)
- Escherichia coli O17:K52:H18 (strain UMN026 / ExPEC): iscS (B7N6B7), sufS (B7N516)
- Escherichia coli O1:K1 / APEC: sufS (A1ABL8)
- Escherichia coli O45:K1 (strain S88 / ExPEC): iscS (B7MIM0), sufS (B7MA32)
- Escherichia coli O6:H1 (strain CFT073 / ATCC 700928 / UPEC): iscS (P0A6B8), sufS (Q8FH54)
- Escherichia coli O6:K15:H31 (strain 536 / UPEC): iscS (Q0TEV5), sufS (Q0THE9)
- Escherichia coli O7:K1 (strain IAI39 / ExPEC): iscS (B7NRH9), sufS (B7NTV6)
- Escherichia coli O8 (strain IAI1): iscS (B7M7N3), sufS (B7M0N5)
- Escherichia coli O81 (strain ED1a): iscS (B7MYG3), sufS (B7MV59)
- Escherichia coli O9:H4 (strain HS): iscS (A8A336), sufS (A8A0M6)
- Escherichia fergusonii (strain ATCC 35469 / DSM 13698 / CCUG 18766 / IAM 14443 / JCM 21226 / LMG 7866 / NBRC 102419 / NCTC 12128 / CDC 0568-73): iscS (B7LKA9), sufS (B7LQ96)
- Frankia sp. (strain EuIK1): nifS (Q9Z5X5)
- Glaesserella parasuis serovar 5 (strain SH0165) (Haemophilus parasuis): iscS (B8F356)
- Gluconacetobacter diazotrophicus (strain ATCC 49037 / DSM 5601 / CCUG 37298 / CIP 103539 / LMG 7603 / PAl5): nifS (P57794)
- Haemophilus ducreyi (strain 35000HP / ATCC 700724): iscS (Q7VMA9)
- Haemophilus influenzae (strain ATCC 51907 / DSM 11121 / KW20 / Rd): csd (Q57476), iscS (Q57337)
- Haemophilus influenzae (strain PittEE): iscS (A5UAA8)
- Haemophilus influenzae (strain PittGG): iscS (A5UGI1)
- Halalkalibacterium halodurans (strain ATCC BAA-125 / DSM 18197 / FERM 7344 / JCM 9153 / C-125) (Bacillus halodurans): csd (Q9K7A0), nifS (Q9KDJ6)
- Halobacterium salinarum (strain ATCC 700922 / JCM 11081 / NRC-1) (Halobacterium halobium): csd (Q9HMM6)
- Haloferax volcanii (strain ATCC 29605 / DSM 3757 / JCM 8879 / NBRC 14742 / NCIMB 2012 / VKM B-1768 / DS2) (Halobacterium volcanii): sufS (D4GYV5)
- Helicobacter pylori (strain ATCC 700392 / 26695) (Campylobacter pylori): iscS (O25008)
- Helicobacter pylori (strain J99 / ATCC 700824) (Campylobacter pylori J99): iscS (Q9ZML2)
- Helicobacter pylori (strain P12): iscS (B6JKF2)
- Helicobacter pylori (strain Shi470): iscS (B2US50)
- Histophilus somni (strain 129Pt) (Haemophilus somnus): iscS (Q0I1L2)
- Histophilus somni (strain 2336) (Haemophilus somnus): iscS (B0UVL5)
- Homo sapiens (Human): NFS1 (Q9Y697)
- Klebsiella pneumoniae: nifS (P05344)
- Klebsiella pneumoniae subsp. pneumoniae (strain ATCC 700721 / MGH 78578): iscS (A6TCF1), sufS (A6TAE4)
- Klebsiella variicola (strain 342) (Klebsiella pneumoniae): iscS (B5XNJ7), sufS (B5XQH2)
- Mannheimia succiniciproducens (strain KCTC 0769BP / MBEL55E): iscS (Q65RS7)
- Methanosarcina thermophila: iscS (P57795)
- Methanothermobacter thermautotrophicus (strain ATCC 29096 / DSM 1053 / JCM 10044 / NBRC 100330 / Delta H) (Methanobacterium thermoautotrophicum): csd (O27442)
- Methylobacillus flagellatus (strain ATCC 51484 / DSM 6875 / VKM B-1610 / KT): iscS (Q1H361)
- Methylococcus capsulatus (strain ATCC 33009 / NCIMB 11132 / Bath): iscS (Q60C64)
- Mus musculus (Mouse): Nfs1 (Q9Z1J3)
- Mycobacterium bovis (strain ATCC BAA-935 / AF2122/97): csd (P63517)
- Mycobacterium leprae (strain TN): csd2 (Q49690), cyd (O32975)
- Mycobacterium tuberculosis (strain ATCC 25618 / H37Rv): csd (P9WQ69), iscS (P9WQ71)
- Mycobacterium tuberculosis (strain CDC 1551 / Oshkosh): csd (P9WQ68), iscS (P9WQ70)
- Mycolicibacterium paratuberculosis (strain ATCC BAA-968 / K-10) (Mycobacterium paratuberculosis): cyd (Q9KII6)
- Mycoplasmoides genitalium (strain ATCC 33530 / DSM 19775 / NCTC 10195 / G37) (Mycoplasma genitalium): csd (Q49420)
- Mycoplasmoides pneumoniae (strain ATCC 29342 / M129 / Subtype 1) (Mycoplasma pneumoniae): csd (P75298)
- Neisseria gonorrhoeae (strain ATCC 700825 / FA 1090): iscS (Q5F8X4)
- Neisseria gonorrhoeae (strain NCCP11945): iscS (B4RMB8)
- Neisseria meningitidis serogroup A / serotype 4A (strain DSM 15465 / Z2491): iscS (Q9JTX0)
- Neisseria meningitidis serogroup B (strain ATCC BAA-335 / MC58): iscS (Q9JYY0)
- Neisseria meningitidis serogroup C (strain 053442): iscS (A9M029)
- Neisseria meningitidis serogroup C / serotype 2a (strain ATCC 700532 / DSM 15464 / FAM18): iscS (A1KUK1)
- Nostoc sp. (strain PCC 7120 / SAG 25.82 / UTEX 2576): nifS (P12623)
- Ogataea parapolymorpha (strain ATCC 26012 / BCRC 20466 / JCM 22074 / NRRL Y-7560 / DL-1) (Yeast) (Hansenula polymorpha): NFS1 (W1QJK0)
- Pasteurella multocida (strain Pm70): csd (P57989), iscS (P57803)
- Pectobacterium atrosepticum (strain SCRI 1043 / ATCC BAA-672) (Erwinia carotovora subsp. atroseptica): iscS (Q6D259), sufS (Q6D625)
- Pectobacterium carotovorum subsp. carotovorum (strain PC1): iscS (C6DBJ1), sufS (C6DKM6)
- Photobacterium profundum (strain SS9): iscS (Q6LU62)
- Photorhabdus laumondii subsp. laumondii (strain DSM 15139 / CIP 105565 / TT01) (Photorhabdus luminescens subsp. laumondii): iscS (Q7N224), sufS (Q7N3U5)
- Plasmodium berghei (strain Anka): SufS (A0A509AF62)
- Plasmodium falciparum (isolate 3D7): IscS (Q8IBI5), SufS (Q8IBT4)
- Plasmodium vivax: SufS (A0A2K8FTN3)
- Pongo abelii (Sumatran orangutan) (Pongo pygmaeus abelii): NFS1 (Q5RDE7)
- Proteus mirabilis (strain HI4320): iscS (B4EZU8)
- Pseudoalteromonas translucida (strain TAC 125): iscS (Q3IFI3)
- Pseudomonas aeruginosa (strain ATCC 15692 / DSM 22644 / CIP 104116 / JCM 14847 / LMG 12228 / 1C / PRS 101 / PAO1): csd (Q9HXX3), iscS (Q9HXI8)
- Pseudomonas aeruginosa (strain LESB58): iscS (B7UWH7)
- Pseudomonas aeruginosa (strain UCBPP-PA14): iscS (Q02RW8)
- Pseudomonas entomophila (strain DSM 28517 / CCUG 61470 / CECT 7985 / L48): iscS (Q1IEJ2)
- Pseudomonas fluorescens (strain ATCC BAA-477 / NRRL B-23932 / Pf-5): iscS (Q4K6T8)
- Pseudomonas fluorescens (strain Pf0-1): iscS (Q3K7A5)
- Pseudomonas fluorescens (strain SBW25): iscS (C3K1M5)
- Pseudomonas paraeruginosa (strain DSM 24068 / PA7) (Pseudomonas aeruginosa (strain PA7)): iscS (A6V0U8)
- Pseudomonas putida (strain ATCC 47054 / DSM 6125 / CFBP 8728 / NCIMB 11950 / KT2440): csdA (Q9Z408), iscS (Q88PK8)
- Pseudomonas putida (strain ATCC 700007 / DSM 6899 / JCM 31910 / BCRC 17059 / LMG 24140 / F1): iscS (A5VYS4)
- Pseudomonas putida (strain GB-1): iscS (B0KPH6)
- Pseudomonas putida (strain W619): iscS (B1JDR3)
- Pseudomonas savastanoi pv. phaseolicola (strain 1448A / Race 6) (Pseudomonas syringae pv. phaseolicola (strain 1448A / Race 6)): iscS (Q48M05)
- Pseudomonas syringae pv. syringae (strain B728a): iscS (Q4ZX34)
- Pseudomonas syringae pv. tomato (strain ATCC BAA-871 / DC3000): iscS (Q887A1)
- Psychromonas ingrahamii (strain DSM 17664 / CCUG 51855 / 37): iscS (A1SUI4)
- Pyrococcus abyssi (strain GE5 / Orsay): csd (Q9V242)
- Rattus norvegicus (Rat): Nfs1 (Q99P39)
- Rhodobacter capsulatus (Rhodopseudomonas capsulata): nifS (Q07177)
- Rickettsia africae (strain ESF-5): iscS (C3PNQ8)
- Rickettsia akari (strain Hartford): iscS (A8GNU0)
- Rickettsia bellii (strain OSU 85-389): iscS (A8GWB2)
- Rickettsia bellii (strain RML369-C): iscS (Q1RHY6)
- Rickettsia canadensis (strain McKiel): iscS (A8EYH9)
- Rickettsia conorii (strain ATCC VR-613 / Malish 7): iscS (Q92HP1)
- Rickettsia felis (strain ATCC VR-1525 / URRWXCal2) (Rickettsia azadi): iscS (Q4UL77)
- Rickettsia massiliae (strain Mtu5): iscS (A8F204)
- Rickettsia peacockii (strain Rustic): iscS (C4K1Z7)
- Rickettsia prowazekii (strain Madrid E): iscS (Q9ZD60)
- Rickettsia rickettsii (strain Iowa): iscS (B0BXX6)
- Rickettsia rickettsii (strain Sheila Smith): iscS (A8GSG4)
- Rickettsia typhi (strain ATCC VR-144 / Wilmington): iscS (Q68WP6)
- Ruminococcus flavefaciens: iscS (O54055)
- Ruthia magnifica subsp. Calyptogena magnifica: iscS (A1AWM1)
- Saccharomyces cerevisiae (strain ATCC 204508 / S288c) (Baker's yeast): NFS1 (P25374)
- Salmonella agona (strain SL483): iscS (B5F1C0), sufS (B5F7C4)
- Salmonella arizonae (strain ATCC BAA-731 / CDC346-86 / RSK2980): iscS (A9MHJ4), sufS (A9MEP3)
- Salmonella choleraesuis (strain SC-B67): iscS (Q57LG9), sufS (Q57PR2)
- Salmonella dublin (strain CT_02021853): iscS (B5FR85), sufS (B5FIM3)
- Salmonella enteritidis PT4 (strain P125109): iscS (B5R5A2), sufS (B5QVS9)
- Salmonella gallinarum (strain 287/91 / NCTC 13346): iscS (B5RD12), sufS (B5RAT4)
- Salmonella heidelberg (strain SL476): iscS (B4TDB6), sufS (B4TGK9)
- Salmonella newport (strain SL254): iscS (B4T0S2), sufS (B4T4R6)
- Salmonella paratyphi A (strain AKU_12601): iscS (B5BAW6)
- Salmonella paratyphi A (strain ATCC 9150 / SARB42): iscS (Q5PNG1)
- Salmonella paratyphi B (strain ATCC BAA-1250 / SPB7): iscS (A9N1X5), sufS (A9N142)
- Salmonella paratyphi C (strain RKS4594): iscS (C0PYK7)
- Salmonella schwarzengrund (strain CVM19633): iscS (B4TRX5), sufS (B4TUT5)
- Salmonella typhi: iscS (Q8Z4N0), sufS (Q8XF77)
- Salmonella typhimurium (strain LT2 / SGSC1412 / ATCC 700720): iscS (Q8ZN40), sufS (Q7CQN5)
- Schizosaccharomyces pombe (strain 972 / ATCC 24843) (Fission yeast): nfs1 (O74351)
- Serratia proteamaculans (strain 568): iscS (A8GHY3), sufS (A8GDU4)
- Shewanella amazonensis (strain ATCC BAA-1098 / SB2B): iscS (A1S544)
- Shewanella baltica (strain OS155 / ATCC BAA-1091): iscS (A3D577)
- Shewanella baltica (strain OS185): iscS (A6WNY5)
- Shewanella baltica (strain OS195): iscS (A9L3R0)
- Shewanella baltica (strain OS223): iscS (B8E9D2)
- Shewanella denitrificans (strain OS217 / ATCC BAA-1090 / DSM 15013): iscS (Q12P83)
- Shewanella frigidimarina (strain NCIMB 400): iscS (Q080P6)
- Shewanella halifaxensis (strain HAW-EB4): iscS (B0TNY1)
- Shewanella loihica (strain ATCC BAA-1088 / PV-4): iscS (A3QFD5)
- Shewanella oneidensis (strain ATCC 700550 / JCM 31522 / CIP 106686 / LMG 19005 / NCIMB 14063 / MR-1): iscS (Q8EEU9)
- Shewanella pealeana (strain ATCC 700345 / ANG-SQ1): iscS (A8H2M6)
- Shewanella piezotolerans (strain WP3 / JCM 13877): iscS (B8CMW5)
- Shewanella putrefaciens (strain CN-32 / ATCC BAA-453): iscS (A4Y7D7)
- Shewanella sediminis (strain HAW-EB3): iscS (A8FXA5)
- Shewanella sp. (strain ANA-3): iscS (A0KXJ0)
- Shewanella sp. (strain MR-4): iscS (Q0HJF4)
- Shewanella sp. (strain MR-7): iscS (Q0HVP4)
- Shewanella sp. (strain W3-18-1): iscS (A1RJ52)
- Shewanella woodyi (strain ATCC 51908 / MS32): iscS (B1KNI3)
- Shigella boydii serotype 18 (strain CDC 3083-94 / BS512): iscS (B2TXV5), sufS (B2U2I4)
- Shigella boydii serotype 4 (strain Sb227): sufS (Q321D9)
- Shigella flexneri: iscS (P0A6C0), sufS (Q7UAH4)
- Shigella flexneri serotype 5b (strain 8401): iscS (Q0T1Y9)
- Shigella sonnei (strain Ss046): sufS (Q3Z233)
- Sinorhizobium fredii (strain NBRC 101917 / NGR234): nifS (P55690)
- Staphylococcus aureus (strain COL): csd (Q5HHH0)
- Staphylococcus aureus (strain MRSA252): csd (Q6GIH2)
- Staphylococcus aureus (strain MSSA476): csd (Q6GB11)
- Staphylococcus aureus (strain MW2): csd (Q8NXH0)
- Staphylococcus aureus (strain Mu50 / ATCC 700699): csd (P63518)
- Staphylococcus aureus (strain N315): csd (P99177)
- Staphylococcus epidermidis (strain ATCC 12228 / FDA PCI 1200): csd (Q8CTA4)
- Staphylococcus epidermidis (strain ATCC 35984 / DSM 28319 / BCRC 17069 / CCUG 31568 / BM 3577 / RP62A): csd (Q5HQQ0)
- Streptomyces coelicolor (strain ATCC BAA-471 / A3(2) / M145): csd (Q9XAD5)
- Stutzerimonas stutzeri (strain A1501) (Pseudomonas stutzeri): iscS (A4VNY2)
- Synechococcus elongatus (strain ATCC 33912 / PCC 7942 / FACHB-805) (Anacystis nidulans R2): cyd (Q8KUU5)
- Synechocystis sp. (strain ATCC 27184 / PCC 6803 / Kazusa): csd (Q55793)
- Thermotoga maritima (strain ATCC 43589 / DSM 3109 / JCM 10099 / NBRC 100826 / MSB8): csd (Q9X191)
- Tolumonas auensis (strain DSM 9187 / NBRC 110442 / TA 4): iscS (C4L7K2)
- Trachipleistophora hominis (Microsporidian parasite): NFS1 (B0YLW6)
- Treponema pallidum (strain DSM 117211 / Nichols): csd (O83623)
- Trichophyton mentagrophytes (strain ATCC MYA-4681 / CBS 112371) (Arthroderma benhamiae): ARB_05732-2 (P0DN31)
- Trichormus azollae (Anabaena azollae): nifS (Q43884)
- Trichormus variabilis (strain ATCC 29413 / PCC 7937) (Anabaena variabilis): nifS1 (Q44507), nifS2 (Q44482)
- Ureaplasma parvum serovar 3 (strain ATCC 700970): csd (Q9PQ36)
- Vesicomyosocius okutanii subsp. Calyptogena okutanii (strain HA): iscS (A5CWM6)
- Vibrio atlanticus (strain LGP32) (Vibrio splendidus (strain Mel32)): iscS (B7VJS6)
- Vibrio campbellii (strain ATCC BAA-1116): iscS (A7MU48)
- Vibrio cholerae serotype O1 (strain ATCC 39315 / El Tor Inaba N16961): csd (Q9KPQ7), iscS (Q9KTY2)
- Vibrio cholerae serotype O1 (strain ATCC 39541 / Classical Ogawa 395 / O395): iscS (A5F3G4)
- Vibrio cholerae serotype O1 (strain M66-2): iscS (C3LT01)
- Vibrio parahaemolyticus serotype O3:K6 (strain RIMD 2210633): iscS (Q87S28)
- Vibrio vulnificus (strain CMCP6): iscS (Q8DEY7)
- Vibrio vulnificus (strain YJ016): iscS (Q7MNG2)
- Wigglesworthia glossinidia brevipalpis: sufS (Q8D2J7)
- Xylella fastidiosa (strain 9a5c): csd (Q9PDA6)
- Xylella fastidiosa (strain Temecula1 / ATCC 700964): csd (Q87DJ2)
- Yersinia pestis: sufS (Q8D0M6)
- Yersinia pestis (strain Pestoides F): sufS (A4TIP2)
- Yersinia pestis bv. Antiqua (strain Angola): sufS (A9QZC9)
- Yersinia pestis bv. Antiqua (strain Antiqua): sufS (Q1C761)
- Yersinia pestis bv. Antiqua (strain Nepal516): sufS (Q1CIJ6)
- Yersinia pseudotuberculosis serotype I (strain IP32953): sufS (Q66A22)
- Yersinia pseudotuberculosis serotype IB (strain PB1/+): sufS (B2K5J4)
- Yersinia pseudotuberculosis serotype O:1b (strain IP 31758): sufS (A7FHJ2)
- Yersinia pseudotuberculosis serotype O:3 (strain YPIII): sufS (B1JJ48)
